Pathway figure: Metabolic pathways for Gamma-PGA production with xylose utilization
Paper: Comparison of Isomerase and Weimberg Pathway for γ-PGA Production From Xylose by Engineered Bacillus subtilis. Birthe Halmschlag, et al. Front Bioeng Biotechnol. 2019;7:476. PMC6985040, F1
Possible Homo sapiens genes, matched automatically to the figure's text: RASA1

Caption: Metabolic pathways for γ-PGA production with xylose utilization. The isomerase pathway (blue) is natively present in Bacillus subtilis. The genes xylA and xylB encode the xylose isomerase and xylulokinase, respectively. These enzymes convert xylose to xylulose-5-phosphate, a pentose phosphate pathway (PPP) intermediate. The Weimberg pathway as present in Caulobacter crescentus (green) consists of five genes, xylA, xylB, xylC, xylD, and xylX. It is a linear pathway converting xylose to 2-oxoglutarate.
